Complex: PDGF receptor beta - PDGF-BB complex
Organism: Homo sapiens
Complex Portal accession: CPX-2882
Also called: PDGFRB-PDGFB heterotetramer; PDGFRB-PDGFB complex; PDGFR beta - PDGF-BB heterotetramer; PDGFR beta - PDGF-BB complex; PDGFR receptor beta - PDGF-BB heterotetramer
Assembly: Heterotetramer

Platelet-derived growth factor (PDGF) receptor beta (PDGFRbeta) that is activated by its bound ligand, PDGF B-chain. PDGFRbeta is a tyrosine-protein kinase that acts as a cell-surface receptor for PDGFB, and its related C- and D-chains, PDGFC (Q9NRA1) and PDGFD (Q9GZP0). It autophosphorylates on multiple tyrosines upon ligand binding initiating several signalling cascades and phosphorylation of downstream targets. Growth factor that plays an essential role in the regulation of embryonic development, cell proliferation, cell migration, survival and chemotaxis. Potent mitogen for cells of mesenchymal origin. Required for normal proliferation and recruitment of pericytes and vascular smooth muscle cells in the central nervous system, skin, lung, heart and placenta. Required for normal blood vessel development, and for normal development of kidney glomeruli. Plays an important role in wound healing.

Properties: Heterotetramer, consisting of a dimeric ligand, PDGF-BB (CPX-1876), and a receptor, PDGFRbeta, that dimerises upon ligand binding.

Gene Ontology: platelet-derived growth factor receptor binding (GO:0005161); platelet-derived growth factor receptor-beta signaling pathway (GO:0035791); growth factor activity (GO:0008083); platelet-derived growth factor receptor-ligand complex (GO:1990270); peptidyl-tyrosine autophosphorylation (GO:0038083); platelet-derived growth factor beta-receptor activity (GO:0005019)

Components:
- PDGFB (Platelet-derived growth factor subunit B, UniProt P01127), 2 copies
- PDGFRB (Platelet-derived growth factor receptor beta, UniProt P09619), 2 copies

Disease: Meningioma [MONDO:0016642]: a mostly benign primary tumor of the meninges (arachnoid cap cells), usually located in the supratentorial compartment, commonly appearing in the sixth and seventh decade of life, clinically silent in most cases or causing hyperostosis close to the tumor and resulting in focal bulging and localized pain in less than 10% of cases. Additional features may include headache, seizures, gradual personality changes (apathy and dementia), anosmia, impaired vision, exophthalmos, hearing loss, ataxia, dysmetria, hypotonia, nystagmus, and rarely spontaneous bleeding.; Dermatofibrosarcoma protuberans (DFSP) [MONDO:0011934]: a rare infiltrating soft tissue sarcoma, generally of low grade malignancy, arising from the dermis of the skin and characteristically associated with a specific chromosomal translocation t(17;22). DFSP can present at any age, including infancy and childhood, but usually presents in the 2nd to 5th decade of life. Between 85 and 90% of tumors are low grade lesions, with the remainder classified as the high grade fibrosarcomatous (FS) type. The lesions typically present as an indurated pink or violet-red plaque or nodular mass on the trunk, proximal extremities, or head and neck region. Growth tends to be slow with local infiltration into deeper tissues and a propensity for local recurrence after excision. However, metastases are rare. Occurrence is sporadic.; Bilateral striopallidodentate calcinosis (Idiopathic basal ganglia calcification) [MONDO:0008947]: Bilateral striopallidodentate calcinosis (BSPDC, also erroneously called Fahr disease) is characterized by the accumulation of calcium deposits in different brain regions, particularly the basal ganglia and dentate nucleus, and is often associated with neurodegeneration.; Myeloid neoplasms associated with eosinophilia and abnormality of PDGFRA, PDGFRB or FGFR1 [MONDO:0015688]; Infantile myofibromatosis (IM) [MONDO:0016824]: a rare benign soft tissue tumor characterized by the development of nodules in the skin, striated muscles, bones, and in exceptional cases, visceral organs, leading to a broad spectrum of clinical symptoms. IM contains myofibroblasts.
EC: 2.7.10.1
Reactome: R-HSA-389078, R-HSA-389074, R-HSA-8864043
PDB structures: 3mjg
Evidence: physical interaction evidence used in manual assertion (ECO:0000353); intact:EBI-15858898
References: PMID 15207811